Ozone (part 15 of 46)
Homo sapiens, Comparative Toxicogenomics Database, MeSH D010126

- [Volatile Organic Compounds co-treated with Ozone] results in increased oxidation of GANAB mRNA (PMID 32699268)
- [Air Pollutants results in increased abundance of Ozone] which affects the expression of GAPT mRNA (PMID 35430440)
- [Acrolein co-treated with methacrylaldehyde co-treated with alpha-pinene co-treated with Ozone] results in increased oxidation of GAPVD1 mRNA (PMID 32699268)
- [Air Pollutants results in increased abundance of [Acrolein co-treated with methacrylaldehyde co-treated with alpha-pinene co-treated with Ozone]] which results in increased oxidation of GAPVD1 mRNA (PMID 32699268)
- [Volatile Organic Compounds co-treated with Ozone] results in increased oxidation of GAPVD1 mRNA (PMID 32699268)
- [Acrolein co-treated with methacrylaldehyde co-treated with alpha-pinene co-treated with Ozone] results in increased oxidation of GARNL3 mRNA (PMID 32699268)
- [Air Pollutants results in increased abundance of [Acrolein co-treated with methacrylaldehyde co-treated with alpha-pinene co-treated with Ozone]] which results in increased oxidation of GARNL3 mRNA (PMID 32699268)
- [Volatile Organic Compounds co-treated with Ozone] results in increased oxidation of GARNL3 mRNA (PMID 32699268)
- [Air Pollutants results in increased abundance of Ozone] which affects the expression of GART mRNA (PMID 35430440)
- [Acrolein co-treated with methacrylaldehyde co-treated with alpha-pinene co-treated with Ozone] results in increased expression of GAS6 mRNA (PMID 32699268)
- [Acrolein co-treated with methacrylaldehyde co-treated with Ozone] results in increased expression of GAS6 mRNA (PMID 32845096)
- [Air Pollutants results in increased abundance of [Acrolein co-treated with methacrylaldehyde co-treated with alpha-pinene co-treated with Ozone]] which results in increased expression of GAS6 mRNA (PMID 32699268)
- [Volatile Organic Compounds co-treated with Ozone] results in increased expression of GAS6 mRNA (PMID 32699268)
- [Air Pollutants results in increased abundance of Ozone] which affects the expression of GATAD2A mRNA (PMID 35430440)
- [Acrolein co-treated with methacrylaldehyde co-treated with alpha-pinene co-treated with Ozone] results in increased oxidation of GATB mRNA (PMID 32699268)
- [Air Pollutants results in increased abundance of [Acrolein co-treated with methacrylaldehyde co-treated with alpha-pinene co-treated with Ozone]] which results in increased oxidation of GATB mRNA (PMID 32699268)
- [Volatile Organic Compounds co-treated with Ozone] results in increased oxidation of GATB mRNA (PMID 32699268)
- [Acrolein co-treated with methacrylaldehyde co-treated with alpha-pinene co-treated with Ozone] results in increased oxidation of GATD3 mRNA (PMID 32699268)
- [Air Pollutants results in increased abundance of [Acrolein co-treated with methacrylaldehyde co-treated with alpha-pinene co-treated with Ozone]] which results in increased oxidation of GATD3 mRNA (PMID 32699268)
- [Volatile Organic Compounds co-treated with Ozone] results in increased oxidation of GATD3 mRNA (PMID 32699268)
- [Acrolein co-treated with methacrylaldehyde co-treated with alpha-pinene co-treated with Ozone] results in decreased expression of GBA2 mRNA (PMID 32699268)
- [Air Pollutants results in increased abundance of [Acrolein co-treated with methacrylaldehyde co-treated with alpha-pinene co-treated with Ozone]] which results in decreased expression of GBA2 mRNA (PMID 32699268)
- [Volatile Organic Compounds co-treated with Ozone] results in decreased expression of GBA2 mRNA (PMID 32699268)
- [Acrolein co-treated with methacrylaldehyde co-treated with alpha-pinene co-treated with Ozone] results in increased oxidation of GBE1 mRNA (PMID 32699268)
- [Air Pollutants results in increased abundance of [Acrolein co-treated with methacrylaldehyde co-treated with alpha-pinene co-treated with Ozone]] which results in increased oxidation of GBE1 mRNA (PMID 32699268)
- [Volatile Organic Compounds co-treated with Ozone] results in increased oxidation of GBE1 mRNA (PMID 32699268)
- [Air Pollutants results in increased abundance of Ozone] which affects the expression of GCAT mRNA (PMID 35430440)
- [Air Pollutants results in increased abundance of Ozone] which affects the expression of GCC1 mRNA (PMID 35430440)
- [Acrolein co-treated with methacrylaldehyde co-treated with alpha-pinene co-treated with Ozone] results in increased expression of GCC2 mRNA (PMID 32699268)
- [Air Pollutants results in increased abundance of [Acrolein co-treated with methacrylaldehyde co-treated with alpha-pinene co-treated with Ozone]] which results in increased expression of GCC2 mRNA (PMID 32699268)
- [Volatile Organic Compounds co-treated with Ozone] results in increased expression of GCC2 mRNA (PMID 32699268)
- [Acrolein co-treated with methacrylaldehyde co-treated with alpha-pinene co-treated with Ozone] affects the expression of GCH1 mRNA (PMID 32699268)
- [Air Pollutants results in increased abundance of [Acrolein co-treated with methacrylaldehyde co-treated with alpha-pinene co-treated with Ozone]] which affects the expression of GCH1 mRNA (PMID 32699268)
- [Volatile Organic Compounds co-treated with Ozone] affects the expression of GCH1 mRNA (PMID 32699268)
- [Acrolein co-treated with methacrylaldehyde co-treated with alpha-pinene co-treated with Ozone] results in increased oxidation of GCHFR mRNA (PMID 32699268)
- [Air Pollutants results in increased abundance of [Acrolein co-treated with methacrylaldehyde co-treated with alpha-pinene co-treated with Ozone]] which results in increased oxidation of GCHFR mRNA (PMID 32699268)
- [Volatile Organic Compounds co-treated with Ozone] results in increased oxidation of GCHFR mRNA (PMID 32699268)
- [Acrolein co-treated with methacrylaldehyde co-treated with alpha-pinene co-treated with Ozone] results in increased oxidation of GDE1 mRNA (PMID 32699268)
- [Air Pollutants results in increased abundance of [Acrolein co-treated with methacrylaldehyde co-treated with alpha-pinene co-treated with Ozone]] which results in increased oxidation of GDE1 mRNA (PMID 32699268)
- [Volatile Organic Compounds co-treated with Ozone] results in increased oxidation of GDE1 mRNA (PMID 32699268)
- [Air Pollutants results in increased abundance of Ozone] which affects the methylation of GDF2 gene (PMID 35835166)
- [Acrolein co-treated with methacrylaldehyde co-treated with alpha-pinene co-treated with Ozone] results in increased oxidation of GDF6 mRNA (PMID 32699268)
- [Air Pollutants results in increased abundance of [Acrolein co-treated with methacrylaldehyde co-treated with alpha-pinene co-treated with Ozone]] which results in increased oxidation of GDF6 mRNA (PMID 32699268)
- [Volatile Organic Compounds co-treated with Ozone] results in increased oxidation of GDF6 mRNA (PMID 32699268)
- [Air Pollutants results in increased abundance of Ozone] which affects the expression of GDI1 mRNA (PMID 35430440)
- [Acrolein co-treated with methacrylaldehyde co-treated with alpha-pinene co-treated with Ozone] results in increased oxidation of GDI2 mRNA (PMID 32699268)
- [Air Pollutants results in increased abundance of [Acrolein co-treated with methacrylaldehyde co-treated with alpha-pinene co-treated with Ozone]] which results in increased oxidation of GDI2 mRNA (PMID 32699268)
- [Air Pollutants results in increased abundance of Ozone] which affects the expression of GDI2 mRNA (PMID 35430440)
- [Volatile Organic Compounds co-treated with Ozone] results in increased oxidation of GDI2 mRNA (PMID 32699268)
- [Air Pollutants results in increased abundance of Ozone] which affects the expression of GDPD3 mRNA (PMID 35430440)
- [Air Pollutants results in increased abundance of Ozone] which affects the expression of GEMIN5 mRNA (PMID 35430440)
- [Acrolein co-treated with methacrylaldehyde co-treated with alpha-pinene co-treated with Ozone] results in increased oxidation of GET3 mRNA (PMID 32699268)
- [Air Pollutants results in increased abundance of [Acrolein co-treated with methacrylaldehyde co-treated with alpha-pinene co-treated with Ozone]] which results in increased oxidation of GET3 mRNA (PMID 32699268)
- [Volatile Organic Compounds co-treated with Ozone] results in increased oxidation of GET3 mRNA (PMID 32699268)
- [Air Pollutants results in increased abundance of Ozone] which affects the expression of GET4 mRNA (PMID 35430440)
- [Acrolein co-treated with methacrylaldehyde co-treated with alpha-pinene co-treated with Ozone] results in decreased expression of GFM1 mRNA (PMID 32699268)
- [Air Pollutants results in increased abundance of [Acrolein co-treated with methacrylaldehyde co-treated with alpha-pinene co-treated with Ozone]] which results in decreased expression of GFM1 mRNA (PMID 32699268)
- [Air Pollutants results in increased abundance of Ozone] which affects the expression of GFM1 mRNA (PMID 35430440)
- [Volatile Organic Compounds co-treated with Ozone] results in decreased expression of GFM1 mRNA (PMID 32699268)
- [Acrolein co-treated with methacrylaldehyde co-treated with alpha-pinene co-treated with Ozone] results in increased oxidation of GFUS mRNA (PMID 32699268)
- [Air Pollutants results in increased abundance of [Acrolein co-treated with methacrylaldehyde co-treated with alpha-pinene co-treated with Ozone]] which results in increased oxidation of GFUS mRNA (PMID 32699268)
- [Volatile Organic Compounds co-treated with Ozone] results in increased oxidation of GFUS mRNA (PMID 32699268)
- [Acrolein co-treated with methacrylaldehyde co-treated with alpha-pinene co-treated with Ozone] results in increased expression of GGA3 mRNA (PMID 32699268)
- [Air Pollutants results in increased abundance of [Acrolein co-treated with methacrylaldehyde co-treated with alpha-pinene co-treated with Ozone]] which results in increased expression of GGA3 mRNA (PMID 32699268)
- [Volatile Organic Compounds co-treated with Ozone] results in increased expression of GGA3 mRNA (PMID 32699268)
- [Acrolein co-treated with methacrylaldehyde co-treated with alpha-pinene co-treated with Ozone] results in increased expression of GGT5 mRNA (PMID 32699268)
- [Acrolein co-treated with methacrylaldehyde co-treated with Ozone] results in increased expression of GGT5 mRNA (PMID 32845096)
- [Air Pollutants results in increased abundance of [Acrolein co-treated with methacrylaldehyde co-treated with alpha-pinene co-treated with Ozone]] which results in increased expression of GGT5 mRNA (PMID 32699268)
- [Volatile Organic Compounds co-treated with Ozone] results in increased expression of GGT5 mRNA (PMID 32699268)
- [Air Pollutants results in increased abundance of Ozone] which affects the expression of GHDC mRNA (PMID 35430440)
- [Air Pollutants results in increased abundance of Ozone] which affects the expression of GHITM mRNA (PMID 35430440)
- [Air Pollutants results in increased abundance of Ozone] which affects the expression of GIGYF1 mRNA (PMID 35430440)
- [Acrolein co-treated with methacrylaldehyde co-treated with alpha-pinene co-treated with Ozone] results in decreased expression of and results in increased oxidation of GIGYF2 mRNA (PMID 32699268)
- [Air Pollutants results in increased abundance of [Acrolein co-treated with methacrylaldehyde co-treated with alpha-pinene co-treated with Ozone]] which results in decreased expression of and results in increased oxidation of GIGYF2 mRNA (PMID 32699268)
- [Volatile Organic Compounds co-treated with Ozone] results in decreased expression of and results in increased oxidation of GIGYF2 mRNA (PMID 32699268)
- [Air Pollutants results in increased abundance of Ozone] which affects the expression of GIMAP1 mRNA (PMID 35430440)
- [Air Pollutants results in increased abundance of Ozone] which affects the expression of GIMAP2 mRNA (PMID 35430440)
- [Air Pollutants results in increased abundance of Ozone] which affects the expression of GIMAP5 mRNA (PMID 35430440)
- [[Ozone results in increased oxidation of dimethylselenide] which results in increased expression of GK-AS1 mRNA] which results in increased expression of GK mRNA (PMID 33656867)
- [Ozone results in increased oxidation of dimethylselenide] which results in increased expression of GK-AS1 mRNA (PMID 33656867)
- [Acrolein co-treated with methacrylaldehyde co-treated with alpha-pinene co-treated with Ozone] results in increased oxidation of GLDC mRNA (PMID 32699268)
- [Air Pollutants results in increased abundance of [Acrolein co-treated with methacrylaldehyde co-treated with alpha-pinene co-treated with Ozone]] which results in increased oxidation of GLDC mRNA (PMID 32699268)
- [Volatile Organic Compounds co-treated with Ozone] results in increased oxidation of GLDC mRNA (PMID 32699268)
- [Acrolein co-treated with methacrylaldehyde co-treated with alpha-pinene co-treated with Ozone] results in increased oxidation of GLE1 mRNA (PMID 32699268)
- [Air Pollutants results in increased abundance of [Acrolein co-treated with methacrylaldehyde co-treated with alpha-pinene co-treated with Ozone]] which results in increased oxidation of GLE1 mRNA (PMID 32699268)
- [Volatile Organic Compounds co-treated with Ozone] results in increased oxidation of GLE1 mRNA (PMID 32699268)
- [Acrolein co-treated with methacrylaldehyde co-treated with alpha-pinene co-treated with Ozone] results in decreased expression of GLG1 mRNA (PMID 32699268)
- [Air Pollutants results in increased abundance of [Acrolein co-treated with methacrylaldehyde co-treated with alpha-pinene co-treated with Ozone]] which results in decreased expression of GLG1 mRNA (PMID 32699268)
- [Air Pollutants results in increased abundance of Ozone] which affects the expression of GLG1 mRNA (PMID 35430440)
- [Volatile Organic Compounds co-treated with Ozone] results in decreased expression of GLG1 mRNA (PMID 32699268)
- [Air Pollutants results in increased abundance of Ozone] which affects the expression of GLRX mRNA (PMID 35430440)
- [Acrolein co-treated with methacrylaldehyde co-treated with alpha-pinene co-treated with Ozone] results in increased oxidation of GLS mRNA (PMID 32699268)
- [Air Pollutants results in increased abundance of [Acrolein co-treated with methacrylaldehyde co-treated with alpha-pinene co-treated with Ozone]] which results in increased oxidation of GLS mRNA (PMID 32699268)
- [Volatile Organic Compounds co-treated with Ozone] results in increased oxidation of GLS mRNA (PMID 32699268)
- [Acrolein co-treated with methacrylaldehyde co-treated with Ozone] results in decreased expression of GLS2 mRNA (PMID 32845096)
- [Air Pollutants results in increased abundance of Ozone] which affects the expression of GLT1D1 mRNA (PMID 35430440)
- [Air Pollutants results in increased abundance of Ozone] which affects the expression of GLT8D1 mRNA (PMID 35430440)
- [Acrolein co-treated with methacrylaldehyde co-treated with alpha-pinene co-treated with Ozone] results in increased oxidation of GLUL mRNA (PMID 32699268)
- [Air Pollutants results in increased abundance of [Acrolein co-treated with methacrylaldehyde co-treated with alpha-pinene co-treated with Ozone]] which results in increased oxidation of GLUL mRNA (PMID 32699268)
- [Air Pollutants results in increased abundance of Ozone] which affects the expression of GLUL mRNA (PMID 35430440)
- [Volatile Organic Compounds co-treated with Ozone] results in increased oxidation of GLUL mRNA (PMID 32699268)
- [Air Pollutants results in increased abundance of Ozone] which affects the expression of GMDS mRNA (PMID 35430440)
- [Air Pollutants results in increased abundance of Ozone] which affects the expression of GMFB mRNA (PMID 35430440)
- [Air Pollutants results in increased abundance of Ozone] which affects the expression of GMFG mRNA (PMID 35430440)
- [Air Pollutants results in increased abundance of Ozone] which affects the expression of GMIP mRNA (PMID 35430440)
- [Acrolein co-treated with methacrylaldehyde co-treated with alpha-pinene co-treated with Ozone] results in increased oxidation of GMPR2 mRNA (PMID 32699268)
- [Acrolein co-treated with methacrylaldehyde co-treated with Ozone] results in increased oxidation of GMPR2 mRNA (PMID 32845096)
- [Air Pollutants results in increased abundance of [Acrolein co-treated with methacrylaldehyde co-treated with alpha-pinene co-treated with Ozone]] which results in increased oxidation of GMPR2 mRNA (PMID 32699268)
- [Volatile Organic Compounds co-treated with Ozone] results in increased oxidation of GMPR2 mRNA (PMID 32699268)
- [Acrolein co-treated with methacrylaldehyde co-treated with alpha-pinene co-treated with Ozone] results in increased oxidation of GNA12 mRNA (PMID 32699268)
- [Air Pollutants results in increased abundance of [Acrolein co-treated with methacrylaldehyde co-treated with alpha-pinene co-treated with Ozone]] which results in increased oxidation of GNA12 mRNA (PMID 32699268)
- [Volatile Organic Compounds co-treated with Ozone] results in increased oxidation of GNA12 mRNA (PMID 32699268)
- [Acrolein co-treated with methacrylaldehyde co-treated with Ozone] results in increased oxidation of GNAI2 mRNA (PMID 32845096)
- [Acrolein co-treated with methacrylaldehyde co-treated with alpha-pinene co-treated with Ozone] results in decreased expression of GNAS mRNA (PMID 32699268)
- [Air Pollutants results in increased abundance of [Acrolein co-treated with methacrylaldehyde co-treated with alpha-pinene co-treated with Ozone]] which results in decreased expression of GNAS mRNA (PMID 32699268)
- [Volatile Organic Compounds co-treated with Ozone] results in decreased expression of GNAS mRNA (PMID 32699268)
- [Acrolein co-treated with methacrylaldehyde co-treated with alpha-pinene co-treated with Ozone] results in increased oxidation of GNB1 mRNA (PMID 32699268)
- [Acrolein co-treated with methacrylaldehyde co-treated with Ozone] results in increased oxidation of GNB1 mRNA (PMID 32845096)
- [Air Pollutants results in increased abundance of [Acrolein co-treated with methacrylaldehyde co-treated with alpha-pinene co-treated with Ozone]] which results in increased oxidation of GNB1 mRNA (PMID 32699268)
- [Volatile Organic Compounds co-treated with Ozone] results in increased oxidation of GNB1 mRNA (PMID 32699268)
- [Acrolein co-treated with methacrylaldehyde co-treated with alpha-pinene co-treated with Ozone] results in increased oxidation of GNB2 mRNA (PMID 32699268)
- [Air Pollutants results in increased abundance of [Acrolein co-treated with methacrylaldehyde co-treated with alpha-pinene co-treated with Ozone]] which results in increased oxidation of GNB2 mRNA (PMID 32699268)
- [Air Pollutants results in increased abundance of Ozone] which affects the expression of GNB2 mRNA (PMID 35430440)
- [Volatile Organic Compounds co-treated with Ozone] results in increased oxidation of GNB2 mRNA (PMID 32699268)
- [Air Pollutants results in increased abundance of Ozone] which affects the expression of GNG10 mRNA (PMID 35430440)
- [Air Pollutants results in increased abundance of Ozone] which affects the expression of GNL1 mRNA (PMID 35430440)
- [Acrolein co-treated with methacrylaldehyde co-treated with alpha-pinene co-treated with Ozone] results in decreased expression of GNL2 mRNA (PMID 32699268)
- [Air Pollutants results in increased abundance of [Acrolein co-treated with methacrylaldehyde co-treated with alpha-pinene co-treated with Ozone]] which results in decreased expression of GNL2 mRNA (PMID 32699268)
- [Volatile Organic Compounds co-treated with Ozone] results in decreased expression of GNL2 mRNA (PMID 32699268)
- [Acrolein co-treated with methacrylaldehyde co-treated with alpha-pinene co-treated with Ozone] results in increased expression of GNL3 mRNA (PMID 32699268)
- [Acrolein co-treated with methacrylaldehyde co-treated with Ozone] results in increased expression of GNL3 mRNA (PMID 32845096)
- [Air Pollutants results in increased abundance of [Acrolein co-treated with methacrylaldehyde co-treated with alpha-pinene co-treated with Ozone]] which results in increased expression of GNL3 mRNA (PMID 32699268)
- [Air Pollutants results in increased abundance of Ozone] which affects the expression of GNL3 mRNA (PMID 35430440)
- [Volatile Organic Compounds co-treated with Ozone] results in increased expression of GNL3 mRNA (PMID 32699268)
- [Acrolein co-treated with methacrylaldehyde co-treated with alpha-pinene co-treated with Ozone] results in increased oxidation of GNPAT mRNA (PMID 32699268)
- [Air Pollutants results in increased abundance of [Acrolein co-treated with methacrylaldehyde co-treated with alpha-pinene co-treated with Ozone]] which results in increased oxidation of GNPAT mRNA (PMID 32699268)
- [Volatile Organic Compounds co-treated with Ozone] results in increased oxidation of GNPAT mRNA (PMID 32699268)
- [Air Pollutants results in increased abundance of Ozone] which affects the expression of GNPTG mRNA (PMID 35430440)
- [Air Pollutants results in increased abundance of Ozone] which affects the expression of GOLGA1 mRNA (PMID 35430440)
- [Air Pollutants results in increased abundance of Ozone] which affects the expression of GOLGA2 mRNA (PMID 35430440)
- [Acrolein co-treated with methacrylaldehyde co-treated with alpha-pinene co-treated with Ozone] results in increased oxidation of GOLGA4 mRNA (PMID 32699268)
- [Air Pollutants results in increased abundance of [Acrolein co-treated with methacrylaldehyde co-treated with alpha-pinene co-treated with Ozone]] which results in increased oxidation of GOLGA4 mRNA (PMID 32699268)
- [Volatile Organic Compounds co-treated with Ozone] results in increased oxidation of GOLGA4 mRNA (PMID 32699268)
- [Air Pollutants results in increased abundance of Ozone] which affects the expression of GOLGA5 mRNA (PMID 35430440)
- [Acrolein co-treated with methacrylaldehyde co-treated with alpha-pinene co-treated with Ozone] results in increased oxidation of GOLGA8A mRNA (PMID 32699268)
- [Air Pollutants results in increased abundance of [Acrolein co-treated with methacrylaldehyde co-treated with alpha-pinene co-treated with Ozone]] which results in increased oxidation of GOLGA8A mRNA (PMID 32699268)
- [Volatile Organic Compounds co-treated with Ozone] results in increased oxidation of GOLGA8A mRNA (PMID 32699268)
- [Acrolein co-treated with methacrylaldehyde co-treated with alpha-pinene co-treated with Ozone] results in increased expression of GOLGA8B mRNA (PMID 32699268)
- [Acrolein co-treated with methacrylaldehyde co-treated with Ozone] results in increased expression of GOLGA8B mRNA (PMID 32845096)
- [Air Pollutants results in increased abundance of [Acrolein co-treated with methacrylaldehyde co-treated with alpha-pinene co-treated with Ozone]] which results in increased expression of GOLGA8B mRNA (PMID 32699268)
- [Volatile Organic Compounds co-treated with Ozone] results in increased expression of GOLGA8B mRNA (PMID 32699268)
- [Acrolein co-treated with methacrylaldehyde co-treated with alpha-pinene co-treated with Ozone] results in increased oxidation of GOLPH3 mRNA (PMID 32699268)
- [Air Pollutants results in increased abundance of [Acrolein co-treated with methacrylaldehyde co-treated with alpha-pinene co-treated with Ozone]] which results in increased oxidation of GOLPH3 mRNA (PMID 32699268)
- [Volatile Organic Compounds co-treated with Ozone] results in increased oxidation of GOLPH3 mRNA (PMID 32699268)
- [Acrolein co-treated with methacrylaldehyde co-treated with alpha-pinene co-treated with Ozone] results in increased oxidation of GOLT1B mRNA (PMID 32699268)
- [Air Pollutants results in increased abundance of [Acrolein co-treated with methacrylaldehyde co-treated with alpha-pinene co-treated with Ozone]] which results in increased oxidation of GOLT1B mRNA (PMID 32699268)
- [Volatile Organic Compounds co-treated with Ozone] results in increased oxidation of GOLT1B mRNA (PMID 32699268)
- [Acrolein co-treated with methacrylaldehyde co-treated with alpha-pinene co-treated with Ozone] results in increased oxidation of GON4L mRNA (PMID 32699268)
- [Acrolein co-treated with methacrylaldehyde co-treated with Ozone] results in increased oxidation of GON4L mRNA (PMID 32845096)
- [Air Pollutants results in increased abundance of [Acrolein co-treated with methacrylaldehyde co-treated with alpha-pinene co-treated with Ozone]] which results in increased oxidation of GON4L mRNA (PMID 32699268)
- [Volatile Organic Compounds co-treated with Ozone] results in increased oxidation of GON4L mRNA (PMID 32699268)
- [Acrolein co-treated with methacrylaldehyde co-treated with alpha-pinene co-treated with Ozone] results in decreased expression of GOPC mRNA (PMID 32699268)
- [Air Pollutants results in increased abundance of [Acrolein co-treated with methacrylaldehyde co-treated with alpha-pinene co-treated with Ozone]] which results in decreased expression of GOPC mRNA (PMID 32699268)
- [Volatile Organic Compounds co-treated with Ozone] results in decreased expression of GOPC mRNA (PMID 32699268)
- [Acrolein co-treated with methacrylaldehyde co-treated with alpha-pinene co-treated with Ozone] results in decreased expression of and results in increased oxidation of GORASP2 mRNA (PMID 32699268)
- [Air Pollutants results in increased abundance of [Acrolein co-treated with methacrylaldehyde co-treated with alpha-pinene co-treated with Ozone]] which results in decreased expression of and results in increased oxidation of GORASP2 mRNA (PMID 32699268)
- [Air Pollutants results in increased abundance of Ozone] which affects the expression of GORASP2 mRNA (PMID 35430440)
- [Volatile Organic Compounds co-treated with Ozone] results in decreased expression of and results in increased oxidation of GORASP2 mRNA (PMID 32699268)
- [Acrolein co-treated with methacrylaldehyde co-treated with alpha-pinene co-treated with Ozone] results in increased expression of GOSR2 mRNA (PMID 32699268)
- [Acrolein co-treated with methacrylaldehyde co-treated with Ozone] results in increased expression of GOSR2 mRNA (PMID 32845096)
- [Air Pollutants results in increased abundance of [Acrolein co-treated with methacrylaldehyde co-treated with alpha-pinene co-treated with Ozone]] which results in increased expression of GOSR2 mRNA (PMID 32699268)
- [Air Pollutants results in increased abundance of Ozone] which affects the expression of GOSR2 mRNA (PMID 35430440)
- [Volatile Organic Compounds co-treated with Ozone] results in increased expression of GOSR2 mRNA (PMID 32699268)
- [Air Pollutants results in increased abundance of Ozone] which affects the expression of GOT1 mRNA (PMID 35430440)
- [Acrolein co-treated with methacrylaldehyde co-treated with alpha-pinene co-treated with Ozone] results in increased oxidation of GOT2 mRNA (PMID 32699268)
- [Air Pollutants results in increased abundance of [Acrolein co-treated with methacrylaldehyde co-treated with alpha-pinene co-treated with Ozone]] which results in increased oxidation of GOT2 mRNA (PMID 32699268)
- [Volatile Organic Compounds co-treated with Ozone] results in increased oxidation of GOT2 mRNA (PMID 32699268)
- [Acrolein co-treated with methacrylaldehyde co-treated with alpha-pinene co-treated with Ozone] results in increased expression of GPATCH2L mRNA (PMID 32699268)
- [Air Pollutants results in increased abundance of [Acrolein co-treated with methacrylaldehyde co-treated with alpha-pinene co-treated with Ozone]] which results in increased expression of GPATCH2L mRNA (PMID 32699268)
- [Volatile Organic Compounds co-treated with Ozone] results in increased expression of GPATCH2L mRNA (PMID 32699268)
- [Acrolein co-treated with methacrylaldehyde co-treated with alpha-pinene co-treated with Ozone] results in decreased expression of and results in increased oxidation of GPBP1 mRNA (PMID 32699268)
- [Air Pollutants results in increased abundance of [Acrolein co-treated with methacrylaldehyde co-treated with alpha-pinene co-treated with Ozone]] which results in decreased expression of and results in increased oxidation of GPBP1 mRNA (PMID 32699268)
- [Volatile Organic Compounds co-treated with Ozone] results in decreased expression of and results in increased oxidation of GPBP1 mRNA (PMID 32699268)
- [Air Pollutants results in increased abundance of Ozone] which affects the expression of GPC2 mRNA (PMID 35430440)
- [Air Pollutants results in increased abundance of Ozone] which affects the expression of GPCPD1 mRNA (PMID 35091019, 35430440)
- [Air Pollutants results in increased abundance of Ozone] which affects the expression of GPM6A mRNA (PMID 35430440)
- [Air Pollutants results in increased abundance of Ozone] which affects the expression of GPN3 mRNA (PMID 35430440)
- [Acrolein co-treated with methacrylaldehyde co-treated with alpha-pinene co-treated with Ozone] results in increased oxidation of GPR108 mRNA (PMID 32699268)
- [Air Pollutants results in increased abundance of [Acrolein co-treated with methacrylaldehyde co-treated with alpha-pinene co-treated with Ozone]] which results in increased oxidation of GPR108 mRNA (PMID 32699268)
- [Volatile Organic Compounds co-treated with Ozone] results in increased oxidation of GPR108 mRNA (PMID 32699268)
- [Air Pollutants results in increased abundance of Ozone] which affects the expression of GPR135 mRNA (PMID 35430440)
- [Air Pollutants results in increased abundance of Ozone] which affects the expression of GPR137 mRNA (PMID 35430440)
- [Air Pollutants results in increased abundance of Ozone] which affects the expression of GPR141 mRNA (PMID 35430440)
- [Acrolein co-treated with methacrylaldehyde co-treated with alpha-pinene co-treated with Ozone] results in decreased expression of GPR161 mRNA (PMID 32699268)
- [Air Pollutants results in increased abundance of [Acrolein co-treated with methacrylaldehyde co-treated with alpha-pinene co-treated with Ozone]] which results in decreased expression of GPR161 mRNA (PMID 32699268)
